Automatic matches of the figure's words to Homo sapiens gene names (unchecked): CGA, STK24, MTG1, CORT, SSTR2, SULT1E1, MAPK1, MAPK3, MAPK11, MAPK12, MAPK13, MAPK14, MAPK8, MAPK9, MAPK10, KRT10

Caption: (A) The pheromone signaling pathway. Shown are the pheromone receptor (Ste2), G-protein α-, β-, and γ-subunits (Gpa1, Ste4, Ste18), the Regulator of G-protein signaling (RGS, Sst2) which accelerates Gpa1 GTPase activity, effector kinases including the MAPKKK kinase (Ste20), MAPKK kinase (Ste11), MAPK kinase (Ste7), MAP kinases (Kss1, Fus3), and nuclear transcription factor (Ste12). Three of the kinases bind to a kinase scaffold protein (Ste5). Several other effectors and regulatory components are not shown, for clarity. Pheromone-dependent transcriptional induction of SST2 represents a negative feedback loop. (B) A schematic diagram of Fus3 regulation. Fus3 activation and deactivation are assumed to occur through a distributive kinetic mechanism in which two collisions with Ste7 (MAPK kinase) and Msg5 (MAPK phosphatase) are required. The MAPK Kss1 also activates the pheromone response pathway, and the phosphatases Ptp2 and Ptp3 also inactivate kinase activity. However, to simplify the models the kinase and phosphatase activities of these proteins are not distinguished from those of Fus3 and Msg5.
Paper: Bistability, Stochasticity, and Oscillations in the Mitogen-Activated Protein Kinase Cascade. Xiao Wang, et al. Biophys J. 2006 Mar 15;90(6):1961-1978. PMC1386776, F1
Pathway figure: The pheromone signaling pathway
